Buprofezin: biotransformation pathway (enviPath, EAWAG-SOIL)

Buprofezin was degraded in the laboratory under aerobic conditions. Under anaerobic conditions buprofezin quickly partitioned from the aqueous phase into the sediment (DT50 10.9 days), however the rate of degradation in sediment was slow (DT50 >1000 days). Under aerobic conditions in the laboratory the DT50 values for buprofezin ranged between 32 and 322 days. Under aerobic and anaerobic conditions no major metabolites were formed. Small amounts of degradation products was detected at <3% of applied radioactivity. The degradation route was mainly to bound reand carbon dioxide. No significant photolysis of buprofezin occurred in a laboratorsidue y study indicating this to be a very minor degradation route in soil.